TSPAN5: innate immunity interactions
Curated in InnateDB. Organism: Homo sapiens.

- H2AFY interacts with TSPAN5 (physical association; TSPAN5 dna). chromatin immunoprecipitation assay, epithelial cell, breast adenocarcinoma cell line, PMID 24752897
- PELP1 interacts with TSPAN5 (physical association; TSPAN5 dna). chromatin immunoprecipitation assay, epithelial cell, breast adenocarcinoma cell line, PMID 24752897